Zalifrelimab Drug Metabolism (SMP0129891)

Organism: Homo sapiens
Category: Metabolite Pathway / Metabolic

Compounds and other labels in the diagram:
Amino acids; Protein